3-methylpropanoyl-CoA:malonyl-[acyl-carrier protein] C-acyltransferase
KEGG reaction R12733

Equation:
2-Methylpropanoyl-CoA + Malonyl-[acyl-carrier protein] <=> 4-Methyl-3-oxopentanoyl-[acyl-carrier-protein] + CoA + CO2

Compounds:
* CoA (C00010, C21H36N7O16P3S)
* CO2 (C00011, CO2)
* 2-Methylpropanoyl-CoA (C00630, C25H42N7O17P3S)
* Malonyl-[acyl-carrier protein] (C01209, C3H3O3SR)
* 4-Methyl-3-oxopentanoyl-[acyl-carrier-protein] (C22369, C6H9O2SR)

Substrate-product pairs:
* CoA / 2-Methylpropanoyl-CoA (RC00004)

Enzymes:
* branched-chain beta-ketoacyl-[acyl-carrier-protein] synthase (EC 2.3.1.300)
